inositol phosphorylceramide mannosyltransferase
Rhea reaction RHEA:64596

Enzyme classification: EC 2.4.1.370, inositol phosphorylceramide mannosyltransferase
Equation: a 1D-myo-inositol-1-phospho-N-[(R)-2-hydroxy-very-long-chain fatty acyl]-(R)-4-hydroxysphingoid base + GDP-alpha-D-mannose = an alpha-D-mannosyl-(1<->6)-1D-myo-inositol-1-phospho-N-[(R)-2-hydroxy-very-long-chain fatty acyl]-(R)-4-hydroxysphingoid base + GDP + H(+)
Left side:
- a 1D-myo-inositol-1-phospho-N-[(R)-2-hydroxy-very-long-chain fatty acyl]-(R)-4-hydroxysphingoid base [1D-myo-inositol-1-phospho-N-[(R)-2-hydroxy-very-long-chain fatty acyl]-(R)-4-hydroxysphingoid base(1−)]: CHEBI:155926; formula C12H21NO13PR2, charge -1; SMILES [1*][C@@H](O)[C@@H](O)[C@H](COP(=O)([O-])O[C@@H]1[C@H](O)[C@H](O)[C@@H](O)[C@H](O)[C@H]1O)NC(=O)[C@@H]([2*])O
- GDP-alpha-D-mannose [GDP-α-D-mannose(2−)]: CHEBI:57527; formula C16H23N5O16P2, charge -2; SMILES Nc1nc2c(ncn2[C@@H]2O[C@H](COP(=O)([O-])OP(=O)([O-])O[C@H]3O[C@H](CO)[C@@H](O)[C@H](O)[C@@H]3O)[C@@H](O)[C@H]2O)c(=O)[nH]1
Right side:
- an alpha-D-mannosyl-(1<->6)-1D-myo-inositol-1-phospho-N-[(R)-2-hydroxy-very-long-chain fatty acyl]-(R)-4-hydroxysphingoid base [α-D-mannosyl-(1↔6)-1D-myo-inositol-1-phospho-N-[(R)-2-hydroxy-very-long-chain fatty acyl]-(R)-4-hydroxysphingoid base(1−)]: CHEBI:155885; formula C18H31NO18PR2, charge -1; SMILES *[C@@H](O)C(=O)N[C@@H](COP(=O)([O-])O[C@@H]1[C@H](O)[C@H](O)[C@@H](O)[C@H](O)[C@H]1O[C@H]1O[C@H](CO)[C@@H](O)[C@H](O)[C@@H]1O)[C@H](O)[C@@H](*)O
- GDP [GDP(3−)]: CHEBI:58189; formula C10H12N5O11P2, charge -3; SMILES Nc1nc2c(ncn2[C@@H]2O[C@H](COP(=O)([O-])OP(=O)([O-])[O-])[C@@H](O)[C@H]2O)c(=O)[nH]1
- H(+) [hydron]: CHEBI:15378; formula H, charge 1; SMILES [H+]
Reaction SMILES (left to right): [1*][C@@H](O)[C@@H](O)[C@H](COP(=O)([O-])O[C@@H]1[C@H](O)[C@H](O)[C@@H](O)[C@H](O)[C@H]1O)NC(=O)[C@@H]([2*])O.NC1=NC2=C(N=CN2[C@@H]2O[C@H](COP(=O)([O-])OP(=O)([O-])O[C@H]3O[C@H](CO)[C@@H](O)[C@H](O)[C@@H]3O)[C@@H](O)[C@H]2O)C(=O)N1>>*[C@@H](O)C(=O)N[C@@H](COP(=O)([O-])O[C@@H]1[C@H](O)[C@H](O)[C@@H](O)[C@H](O)[C@H]1O[C@H]1O[C@H](CO)[C@@H](O)[C@H](O)[C@@H]1O)[C@H](O)[C@@H](*)O.NC1=NC2=C(N=CN2[C@@H]2O[C@H](COP(=O)([O-])OP(=O)([O-])[O-])[C@@H](O)[C@H]2O)C(=O)N1.[H+]
Status: approved, chemically balanced.
Gene Ontology function: GO:0103064 inositol phosphorylceramide mannosyltransferase activity
Cross-references: MetaCyc RXN3O-663; KEGG R12472
Comment: The 2-hydroxy group on the very long-chain fatty acid (VLFA) is believed to be in (R) configuration but the compound has actually not been purified and characterized.
Specific form of: an inositol-1-phospho-N-(2-hydroxy-very-long-chain fatty acyl)-4R-hydroxysphingoid base + GDP-alpha-D-mannose = an alpha-D-mannosyl-(1<->6)-1D-myo-inositol-1-phospho-N-(2-hydroxy-very-long-chain fatty acyl)-(R)-4-hydroxysphingoid base + GDP + H(+) (RHEA:61496)

Enzymes curated in Swiss-Prot (2 proteins, 1 organisms):
- Saccharomyces cerevisiae (strain ATCC 204508 / S288c) (Baker's yeast): SUR1, Mannosyl phosphorylinositol ceramide synthase SUR1 (P33300; physiological direction left-to-right; experimental; PMID:9323360); CSH1, Mannosyl phosphorylinositol ceramide synthase CSH1 (P38287; physiological direction left-to-right; experimental; PMID:12954640)

Literature: PMID:9323360, PMID:12954640
